Protein: SLAMF7 (SLAM family member 7)
Species: Homo sapiens
Database: PhosphoSitePlus regulatory sites
Protein type: Immunoglobulin superfamily; Membrane protein, integral
UniProt: Q9NQ25

Modified sites with a known effect (1):
- Y284 phosphorylation: HSGENTEyDTIPHTN | function: intracellular localization; phosphorylation | note: Y284 is needed for tyrosine phosphorylation of SHIP-1 in response to SLAMF7 engagement | PMID 25312647
